glucosinolate biosynthesis from homomethionine

Organism: Arabidopsis thaliana
Source: AraCyc 15.0

Identifier: PWY-1187
Pathway class: Glucosinolate Biosynthesis
Linked pathways: L-homomethionine -> L-homomethionine biosynthesis
Evidence: experimental
References: PMID 12049923, 11402209, 19483696, 20303821, 12970475

Summary:
Glucosinolates are nitrogen and sulfur containing secondary metabolites found mainly in the order Capparales, which includes crop plants such as oilseed rape, and the model plant Arabidopsis of the Brassicaceae family. Glucosinolates play an important role in plant defense. They also give the typical sharp taste and odor to many members of the Brassicaceae family such as mustard.

Glucosinolates are derived from amino acids including methionine, phenylalanine and tyrosine, or tryptophan and are grouped into aliphatic, aromatic, and indolic glucosinolates, respectively. Most of our knowledge on glucosinolate metabolism came from studies in Arabidopsis. Arabidopsis accumulates over 30 different glucosinolates, of which the majority are aliphatic glucosinolates derived from chain elongated methionine (range from homomethionine to hexahomomethionine). The profile of these glucosinolates varies a lot among Arabidopsis ecotypes, a result of allelic variation of the genes involved in glucosinolate biosynthesis.

The depicted pathway only illustrates one example of methionine-derived glucosinolates, specifically homomethione-derived (example here is a C3 glucosinolate; C3 referring to the number of methylene groups in the side chain). It should be noted that chain-elongated methiones are converted to their corresponding glucosinolates in a similar fashion.

The conversion of aldoxime to thiohydroximate in glucosinolate biosynthesis involves the incorporation of reduced sulfur. Cysteine was previously suggested to be the sulfur-donor. Recent evidence indicates, however, glutathione is more likely to be the sulfur-donating molecule [PMID 19483696].

Reactions in order:
1. L-homomethionine + 2 oxygen + 2 reduced [NADPH-hemoprotein reductase] => (E)-4-(methylthio)-butanaldoxime + CO2 + 3 H2O + 2 oxidized [NADPH-hemoprotein reductase] (EC 1.14.14; RXN-2206)
   enzyme: AT1G79370.1, encoded by AT1G79370.1; evidence: computational
   enzyme: AT1G58260.1, encoded by AT1G58260.1; evidence: computational
   enzyme: CYP79F1 homomethionine monooxygenase, encoded by AT1G16410.1; located in endoplasmic reticulum; evidence: experimental, PMID 12609033. Note: The Km values for substrates di, tri, tetra, penta, and hexahomomethionine are 34 uM, 37 uM, 194 uM, 216 uM, and 74 uM, respectively.
   enzyme: CYP79F2 homomethionine monooxygenase, encoded by AT1G16400.1; located in endoplasmic reticulum; evidence: experimental, PMID 12609033. Note: The Km for pentahomomethionine is 374 uM. The Km for hexahomomethionine is 26 uM.
2. (E)-4-(methylthio)-butanaldoxime + oxygen + a reduced [NADPH-hemoprotein reductase] => 1-aci-nitro-4-(methylsulfanyl)butane + H2O + an oxidized [NADPH-hemoprotein reductase] (RXN-11414)
   enzyme: CYP83A1 4-methylthiobutanaldoxime monooxygenase, encoded by AT4G13770.1; evidence: experimental, PMID 12970475
3. 1-aci-nitro-4-(methylsulfanyl)butane + glutathione => (E)-1-(glutathione-S-yl)-4-(methylthio)-butylhydroximate + H2O (RXN-11422; spontaneous)
4. (E)-1-(glutathione-S-yl)-4-(methylthio)-butylhydroximate + H2O => (E)-1-(glycylcystein-S-yl)-4-(methylthio)-butylhydroximate + L-glutamate (EC 3.4.19; RXN-11430)
   no enzyme is linked to this step in the database
5. (E)-1-(glycylcystein-S-yl)-4-(methylthio)-butylhydroximate + H2O => 4-(methylthio)butyl-thiohydroximate + L-seryl-glycine (EC 4.4.1; RXN-11438)
   enzyme: (E)-1-(glycylcystein-S-yl)-4-(methylthio)-butylhydroximate C-S lyase, encoded by AT4G28420.2, AT4G28410.1, AT2G24850.1; evidence: computational
   enzyme: alkylthiohydroximate C-S lyase, encoded by AT2G20610.1; evidence: experimental, PMID 14871316
6. UDP-α-D-glucose + 4-(methylthio)butyl-thiohydroximate => H+ + 3-(methylthio)propyl-desulfoglucosinolate + UDP (EC 2.4.1.195; RXN-2208)
   enzyme: N-hydroxythioamide S-β-glucosyltransferase, encoded by UGT74F1 (AT2G43840.2); evidence: computational
   enzyme: UDP-glucose:thiohydroximate S-glucosyltransferase, encoded by AT1G24100.1; evidence: experimental, PMID 15584955
7. 3-(methylthio)propyl-desulfoglucosinolate + 3'-phosphoadenylyl-sulfate => adenosine 3',5'-bisphosphate + H+ + glucoiberverin (EC 2.8.2; RXN-2209)
   enzyme: 3-methylthiopropyl-desulfoglucosinolate sulfotransferase, encoded by AtSOT18 (AT1G74090.1); Km 3-(methylthio)propyl-desulfoglucosinolate 55 µM; evidence: experimental, PMID 15358770. Note: Both AtST5b and AtST5c prefer desulfoglucosinolates derived from chain-elongated methionine. Among the tested substrates, 7-methylthioheptyl-desulfoglucosinolate and 8-methylthiooctyl-desulfoglucosinolate are the two favorite substrates.
   enzyme: 3-methylthiopropyl desulfoglucosinolate sulfotransferase, encoded by AtSOT16 (AT1G74100.1); Km 3-(methylthio)propyl-desulfoglucosinolate 70 µM; evidence: experimental, PMID 19077143
   enzyme: 3-methylthiopropyl-desulfoglucosinolate sulfotransferase, encoded by AtSOT17 (AT1G18590.1); Km 3-(methylthio)propyl-desulfoglucosinolate 88 µM; evidence: experimental, PMID 15358770. Note: Both AtST5b and AtST5c prefer desulfoglucosinolates derived from chain-elongated methionine. Among the tested substrates, 7-methylthioheptyl-desulfoglucosinolate and 8-methylthiooctyl-desulfoglucosinolate are the two favorite substrates.
8. glucoiberverin + oxygen + NADPH + H+ => glucoiberin + NADP+ + H2O (EC 1.14.13; RXN-2221)
   enzyme: monooxygenase, encoded by AT1G63390.1, AT5G07800.1, AT1G62620.1, AT1G63370.1, AT1G12130.1, AT5G61290.1, AT1G12160.1, AT1G62600.1; evidence: computational
   enzyme: 3-methylthiopropylglucosinolate S-oxygenase, encoded by GS-OX1 (AT1G65860.1), GS-OX2 (AT1G62540.1); evidence: experimental, PMID 18799661
   enzyme: AT1G62540.2, encoded by AT1G62540.2; evidence: computational
   enzyme: 3-methylthiopropylglucosinolate, encoded by GS-OX3 (AT1G62560.1); evidence: experimental, PMID 18799661
   enzyme: glucosinolate S-oxygenase, encoded by GS-OX4 (AT1G62570.1); evidence: computational
9. glucoiberin + oxygen + H2O => 3-hydroxypropyl-glucosinolate + methanesulfonate + H+ (EC 1.14.11; RXN-2223)
   enzyme: 3-(methylsulfinyl)propyl-glucosinolate hydroxylase, encoded by AT1G52790.1, AT4G03050.1; evidence: computational
   enzyme: 3-methylsulfinylpropylglucosinolate dioxygenase (hydroxylation), encoded by AOP3 (AT4G03050.2); evidence: experimental, PMID 11251105
10. 3-hydroxypropyl-glucosinolate + sinapoyl-CoA => 3-sinapoyloxypropylglucosinolate + coenzyme A (RXN-11445)
   no enzyme is linked to this step in the database
11. 3-hydroxypropyl-glucosinolate + benzoyl-CoA => glucomalcommin + coenzyme A (RXN-2224)
   no enzyme is linked to this step in the database
   follows step 9
12. glucoiberin + oxygen => H+ + sinigrin + methanesulfonate (EC 1.14.11; RXN-2222)
   enzyme: 3-(methylsulfinyl)propyl-glucosinolate dioxygenase, encoded by AT1G15540.3, AT1G52810.1, AT1G52800.1, AT4G03070.1, AT1G52820.1, AT1G80320.1, AT1G28030.1; evidence: computational
   enzyme: 3-methylsulfinylpropylglucosinolate dioxygenase, encoded by AOP2 (AT4G03060.1); evidence: experimental, PMID 11251105
   follows step 8

Genes (37): CYP79C1, CYP79C2, CYP79F1, CYP79F2, CYP83A1, AT4G28420, AT4G28410, SUR1, TAT3, UGT74F1, UGT74B1, SOT18, SOT16, SOT17, AT1G63390, AT5G07800, AT1G62620, FMO GS-OX1, AT1G63370, AT1G12130, AT5G61290, FMO GS-OX2, AT1G12160, AT1G62600, FMO GS-OX3, FMO GS-OX4, AT1G52790, AOP3, AT1G15540, AT1G52810, AT1G52800, AOP1, AT1G52820, AT1G80320, AOP2, AT1G28030, GGT4
